Organism: Oryza sativa

Steps, following the curated links (steps without a link are placed after those that make their inputs):

1. sucrose+sucrose->1-kestotriose+beta-D-glucose
Reaction: 2 Suc => 1-kestotriose + beta-D-glucose
Location: cytosol
Catalyst: beta-fructofuranosidase, sucrose 1F-fructosyltransferase activity (EC 2.4.1.99)
Sucrose is converted to 1-kestotriose by enzymatic activity of beta-fructofuranosidase.
Where:
  Suc = sucrose
  1-kestotriose = 1-kestose
  beta-D-glucose = D-glucopyranose
  beta-fructofuranosidase = any of glycosyl hydrolases (LOC_OS02G01590.1) (Os02g0106100), glycosyl hydrolases (LOC_OS04G45290.1) (Os04g0535600)
Leads to: step 3, step 2

2. 1-kestotriose+1-kestotriose->1,1-kestotetraose+sucrose
Reaction: 2 1-kestotriose => 1,1-kestotetraose + Suc
Location: cytosol
1-kestotriose is converted to 1,1-kestotetraose by enzymatic activity of an unknown gene product.

3. 1-kestotriose+sucrose->6G-kestotriose+sucrose
Reaction: 1-kestotriose + Suc => 6G-kestotriose + Suc
Location: cytosol
1-kestotriose is converted to 6G-kestotriose by enzymatic activity of an unknown gene product.

4. 1-kestotriose+sucrose->1,6-kestotetraose+beta-D-glucose
Reaction: 1-kestotriose + Suc => 1,6-kestotetraose + beta-D-glucose
Location: cytosol
Sucrose is converted to 1,6-kestotetraose by enzymatic activity of an unknown gene product.

5. sucrose+sucrose->6-kestotriose+beta-D-glucose
Reaction: 2 Suc => 6-kestotriose + beta-D-glucose
Location: cytosol
Sucrose is converted to 6-kestotriose by enzymatic activity of an unknown gene product.

Genes (2): Os02g0106100, Os04g0535600

Pathway: Fructan biosynthesis
Plant Reactome R-OSA-1119360; GO: fructan biosynthetic process (GO:0010146)

Part of: Carbohydrate metabolism

fructan biosynthesis
Developed by Gramene.org